N2-Acetyl-L-aminoadipate (cpd09349) in ModelSEED biochemistry

formula C8H11NO5, charge -2, mass 201.0; SMILES CC(=O)N[C@@H](CCCC(=O)[O-])C(=O)[O-]; InChIKey FTTGAAZKBNZDCZ-LURJTMIESA-L

Synonyms: N2-acetyl-alpha-aminoadipate

KEGG C12986; MetaCyc N2-ACETYL-ALPHA-AMIN

Formed in:
- L-2-Aminoadipate => N2-Acetyl-L-aminoadipate (rxn04656)
- Acetyl-CoA + L-2-Aminoadipate <=> CoA + H+ + N2-Acetyl-L-aminoadipate (rxn24059)
Consumed in:
- ATP + N2-Acetyl-L-aminoadipate <=> ADP + N2-Acetyl-L-aminoadipyl-delta-phosphate (rxn04657, EC 2.7.2.-)